MNXR99336: Beta oxidation of long chain fatty acid

Reaction: NADH + acetyl-CoA + octadecanoyl-CoA + FADH2 + 3 H(+) = eicosanoyl-CoA + FAD + CoA + NAD(+) + H2O
Mass and charge balanced.
Compounds:
- NADH (MNXM10; chebi:57945), C21H27N7O14P2, charge -2, SMILES NC(=O)C1=CN([C@@H]2O[C@H](COP(=O)([O-])OP(=O)([O-])OC[C@H]3O[C@@H](N4C=NC5=C4N=CN=C5N)[C@H](O)[C@@H]3O)[C@@H](O)[C@H]2O)C=CC1
- acetyl-CoA (MNXM1104266; chebi:57288), C23H34N7O17P3S, charge -4, SMILES CC(=O)SCCNC(=O)CCNC(=O)[C@H](O)C(C)(C)COP(=O)([O-])OP(=O)([O-])OC[C@H]1O[C@@H](N2C=NC3=C2N=CN=C3N)[C@H](O)[C@@H]1OP(=O)([O-])[O-]
- octadecanoyl-CoA (MNXM1104352; chebi:57394), C39H66N7O17P3S, charge -4, SMILES CCCCCCCCCCCCCCCCCC(=O)SCCNC(=O)CCNC(=O)[C@H](O)C(C)(C)COP(=O)([O-])OP(=O)([O-])OC[C@H]1O[C@@H](N2C=NC3=C2N=CN=C3N)[C@H](O)[C@@H]1OP(=O)([O-])[O-]
- FADH2 (MNXM1105762; chebi:58307), C27H33N9O15P2, charge -2, SMILES CC1=CC2=C(C=C1C)N(C[C@H](O)[C@H](O)[C@H](O)COP(=O)([O-])OP(=O)([O-])OC[C@H]1O[C@@H](N3C=NC4=C3N=CN=C4N)[C@H](O)[C@@H]1O)C1=C(N2)C(=O)NC(=O)N1
- H(+) (MNXM1; mnx:PROTON), H, charge 1, SMILES [H+]
- eicosanoyl-CoA (MNXM1103962; chebi:57380), C41H70N7O17P3S, charge -4, SMILES CCCCCCCCCCCCCCCCCCCC(=O)SCCNC(=O)CCNC(=O)[C@H](O)C(C)(C)COP(=O)([O-])OP(=O)([O-])OC[C@H]1O[C@@H](N2C=NC3=C2N=CN=C3N)[C@H](O)[C@@H]1OP(=O)([O-])[O-]
- FAD (MNXM1364149; chebi:57692), C27H33N9O15P2, charge 0, SMILES CC1=CC2=C(C=C1C)N(C[C@H](O)[C@H](O)[C@H](O)COP(=O)(O)OP(=O)(O)OC[C@H]1O[C@@H](N3C=NC4=C3N=CN=C4N)[C@H](O)[C@@H]1O)C1=NC(=O)NC(=O)C1=N2
- CoA (MNXM727276; chebi:57287), C21H32N7O16P3S, charge -4, SMILES CC(C)(COP(=O)([O-])OP(=O)([O-])OC[C@H]1O[C@@H](N2C=NC3=C2N=CN=C3N)[C@H](O)[C@@H]1OP(=O)([O-])[O-])[C@@H](O)C(=O)NCCC(=O)NCCS
- NAD(+) (MNXM8; chebi:57540), C21H26N7O14P2, charge -1, SMILES NC(=O)C1=CC=C[N+]([C@@H]2O[C@H](COP(=O)([O-])OP(=O)([O-])OC[C@H]3O[C@@H](N4C=NC5=C4N=CN=C5N)[C@H](O)[C@@H]3O)[C@@H](O)[C@H]2O)=C1
- H2O (WATER; mnx:WATER), H2O, charge 0, SMILES [H]O[H]

The same reaction in each source database:
- BiGG FAOXC200180m (Beta oxidation of long chain fatty acid): Acetyl-CoA + Flavin adenine dinucleotide reduced + H+ + Nicotinamide adenine dinucleotide - reduced + Stearoyl-CoA (n-C18:0CoA) = Coenzyme A + Flavin adenine dinucleotide oxidized + H2O H2O + Nicotinamide adenine dinucleotide + Arachidyl coenzyme A
- VMH FAOXC200180m: Water + Nicotinamide adenine dinucleotide + Coenzyme A + Flavin adenine dinucleotide oxidized + arachidyl coenzyme A => h + Nicotinamide adenine dinucleotide - reduced + Acetyl-CoA + Flavin adenine dinucleotide reduced + Stearoyl-CoA (n-C18:0CoA)
